The astrocyte-neuron lactate shuttle
Beyond Fuel: Exercise-Induced Lactate as a Metabolic-Epigenetic Regulator in Central Nervous System Health and Disease. Boyi Zong, et al. Biomolecules. 2026 Jan;16(1). PMC12838923, F1

Schematic illustration of the astrocyte-neuron lactate shuttle. (A) Glucose undergoes glycolysis in astrocytes to produce lactate, which is then transported to neurons via MCTs. (B) In this location, it fulfils the roles of an energy substrate and a biological substrate for energy metabolism and lactylation. Furthermore, it functions as a signaling molecule, activating GPR81-related signaling pathways [20,41,42]. This figure was created using BioRender (https://app.biorender.com/, accessed on 24 November 2025). Abbreviations: ↑, increase or activation; ⊥, decrease or inhibition; ⇢, a brief presentation of the facilitation mechanism; ?, the effect has not been confirmed. 3,5-DHBA, 3,5-dihydroxybenzoic acid; 3-OBA, 3-hydroxybutyrate acid; α-KG, α-Ketoglutarate; Acetyl-CoA, Acetyl Coenzyme A; ATP, adenosine triphosphate; ASCT2, alanine-serine-cysteine transporter 2; EAAT, excitatory amino acid transporter; ENO, enolase; F-6-P, fructose-6-phosphate; G-6-P, glucose-6-phosphate; GLS, glutaminase; GLUT, glucose transporter; GPI, glucose phosphate isomerase; GPR81, G protein-coupled receptor 81; GS, glutamine synthetase; HDAC, histone deacetylase; HK2, hexokinase 2; LDH, lactate dehydrogenase; MCT, monocarboxylate transporters; NADH, nicotinamide adenine dinucleotide; OAA, oxaloacetic acid; PAX, pannexin; PEP, phosphoenolpyruvate; PFK, phosphofructokinase; PKM2, pyruvate kinase isozymes M2; SIRT, silent mating type information regulation 2 homolog; Sucl-CoA, Succinyl-CoA; TCA, tricarboxylic acid

Possible Homo sapiens genes, matched automatically to the figure's text: HK2, GPI, LDHB, LDHA, GLS, HDAC3, HDAC2, HDAC1, SIRT3, SIRT2, SIRT1, TF
